MNXR171385: protein-fructosamine 3-kinase

Reaction: N(6)-(D-fructosyl)-L-lysyl-[protein] (MNXM1091083) + ATP (MNXM3) = N(6)-(3-O-phospho-D-fructosyl)-L-lysyl-[protein] (MNXM1091084) + ADP (MNXM40333)
Not balanced or not checked.
Compounds:
- N(6)-(D-fructosyl)-L-lysyl-[protein] (MNXM1091083; rheaG:15451)
- ATP (MNXM3; chebi:30616), C10H12N5O13P3, charge -4, SMILES NC1=NC=NC2=C1N=CN2[C@@H]1O[C@H](COP(=O)([O-])OP(=O)([O-])OP(=O)([O-])[O-])[C@@H](O)[C@H]1O
- N(6)-(3-O-phospho-D-fructosyl)-L-lysyl-[protein] (MNXM1091084; rheaG:15452)
- ADP (MNXM40333; chebi:456216), C10H12N5O10P2, charge -3, SMILES NC1=NC=NC2=C1N=CN2[C@@H]1O[C@H](COP(=O)([O-])OP(=O)([O-])[O-])[C@@H](O)[C@H]1O
EC numbers: 2.7.1.171 (protein-fructosamine 3-kinase)

The same reaction in each source database:
- Rhea 59832: N(6)-(D-fructosyl)-L-lysyl-[protein] + ATP = N(6)-(3-O-phospho-D-fructosyl)-L-lysyl-[protein] + ADP + H(+)
